Complex: MAP3K7-TAB2 complex
Species: Homo sapiens
Database: CORUM
Description: Poly-ubiquitination of NEMO may facilitate the recruitment of the IkappaB kinase complex to the TAK1/TAB2 complex, allowing TAK1 to phosphorylate IKKbeta in the activation loop thereby activating IKK.
Synonyms: TAB2-TAK1 complex
Functions: protein phosphorylation; enzyme activator activity; positive regulation of catalytic activity
Cell line: HEK293 cells; HeLa cells; Jurkat cell extract
Purification: anti tag coimmunoprecipitation
Reference: PMID 15125833

Subunits (2):
- MAP3K7 (mitogen-activated protein kinase kinase kinase 7): Mitogen-activated protein kinase kinase kinase 7
- TAB2 (TGF-beta activated kinase 1 (MAP3K7) binding protein 2): TGF-beta-activated kinase 1 and MAP3K7-binding protein 2
